Curated chemical-gene interactions, Comparative Toxicogenomics Database
Organism: Xenopus laevis

The compound results in increased expression of mRNA:
- FSHB, LHB (PMID 16330033)
- TF (PMID 17157075)

The compound results in decreased expression of mRNA:
- CYP19A1B (PMID 20417212)

Interactions in context:
- the compound inhibits the reaction [[6-fluorotestosterone co-treated with Norgestrel] binds to and results in increased activity of AR.L protein] (PMID 33049310)
- the compound inhibits the reaction [1-(3-trifluoromethylphenyl)piperazine results in increased expression of VTGA2.L mRNA] (PMID 23026265)
- the compound inhibits the reaction [1-benzylpiperazine results in increased expression of VTGA2.L mRNA] (PMID 23026265)

Compound: Tamoxifen (MeSH D013629)
